NTRK2 (Homo sapiens): relations recorded in Comparative Toxicogenomics Database
This database curates links between chemicals and genes. Its gene-to-gene pairs are inferred by rule, often only because both genes are linked to the same chemical, so the cited papers may not show a direct effect.

NTRK2 controls expression of BDNF [PMID 24394491].
NTRK2 has its expression controlled by BDNF [PMID 19182380]; FGF8 [PMID 17085092]; INS [PMID 28628672]; NOG [PMID 27188386]; SHH [PMID 17085092].
NTRK2 has its state changed by ABCB1 [PMID 25728017, 28903495]; ALAD [PMID 16341691, 19515364, 20510440, 28903495, 30025905, 30081045]; ALDH2 [PMID 28212632, 28903495]; BACH1 [PMID 28903495, 36096218]; GCLM [PMID 25728017, 28903495]; GSTT1 [PMID 25728017, 28903495]; HECTD4 [PMID 28212632, 28903495]; MT2A [PMID 22005883, 28903495]; MYL2 [PMID 28212632, 28903495]; SLC11A2 [PMID 25483413, 28903495]; SLC4A7 [PMID 17687451, 28903495]; STIM1 [PMID 24953315, 28903495]; TRPC1 [PMID 24953315, 28903495]; VDR [PMID 19515364, 20692022, 23433214, 28903495].
NTRK2 is affected by 1-fluoro-2,4-dinitrobenzene [PMID 23999411]; 2-(2-amino-3-methoxyphenyl)chromen-4-one [PMID 30130557]; 3-isobutyl-1-methyl-7H-xanthine [PMID 28628672]; 4,4'-sulfonyldiphenol [PMID 33749030]; 5-aza-2'-deoxycytidine [PMID 19151715]; 5-fluorouracil [PMID 15352031]; Arsenic Trioxide [PMID 16569477, 16711005, 26705709, 28318385, 29898774]; CGP 52608 [PMID 28238834]; DDD [PMID 28263720]; DDE [PMID 28263720]; DDT [PMID 28263720]; Delta(9)-tetrahydrocannabinol [PMID 15454482, 18163980, 29691375]; Nicotine [PMID 16790237]; T-2 toxin [PMID 31299295, 31863870]; Tetrachlorobisphenol A [PMID 31326446]; Zinc deficiency [PMID 18356318]; acrylamide [PMID 28959563, 32763439, 36328537]; aflatoxin B1 [PMID 27153756]; aldrin [PMID 28263720]; all-trans-retinoic acid [PMID 16051641, 16150056, 17085092, 21934132, 23724009, 24806449]; amphotericin B [PMID 28534445]; atrazine [PMID 22378314]; benzo[a]pyrene [PMID 27901495, 30157460]; benzo[e]pyrene [PMID 30157460]; bisphenol A [PMID 12075121, 26869994, 27685785, 31601247].
NTRK2 is affected by bisphenol F [PMID 28628672]; butanal [PMID 26079696]; cocaine [PMID 15009677, 16423334, 16710320]; cyclosporin A [PMID 27989131]; deoxynivalenol [PMID 31863870]; dexamethasone [PMID 28628672]; dieldrin [PMID 28263720]; dorsomorphin [PMID 27188386]; doxorubicin [PMID 29803840, 30031762, 32289291]; echinacoside [PMID 23189969]; endrin [PMID 28263720]; entinostat [PMID 27188386]; heroin [PMID 16710320]; hexachlorocyclohexane [PMID 28263720]; hydrogen peroxide [PMID 17997286, 26339600]; indometacin [PMID 28628672]; isotretinoin [PMID 20436886]; lead(0) [PMID 28903495]; malathion [PMID 32069766]; methapyrilene [PMID 30157460]; methylglyoxal [PMID 25933243]; methyllycaconitine [PMID 16790237]; perfluorononanoic acid [PMID 34394001]; phenylmercury acetate [PMID 26272509, 27188386]; ponatinib [PMID 19878872].
NTRK2 is affected by rotenone [PMID 23189969]; sarin [PMID 19522546]; simvastatin [PMID 28263720]; sodium fluoride [PMID 30130557]; sulforaphane [PMID 25933243]; tamibarotene [PMID 19182380]; tert-butyl hydroperoxide [PMID 15336504]; triclosan [PMID 30510588]; valproic acid [PMID 22045034, 23179753, 26272509, 27188386]; vorinostat [PMID 27188386]; zoledronic acid [PMID 24714768].
NTRK2 is in a complex with RORA.